FDFT1 (Homo sapiens): relations recorded in KEGG
The pairs below are inferred automatically from reactions and complexes. Any citations are for those, not for the pair itself.

FDFT1 catalyses a step that precedes the step catalysed by COX10; DHDDS; PDSS1.